Protein: ENPP2 (ectonucleotide pyrophosphatase/phosphodiesterase 2)
Organism: Homo sapiens
Source: PhosphoSitePlus regulatory sites
Protein type: EC 3.1.4.39; Lipid Metabolism - ether lipid; Motility/polarity/chemotaxis; Phosphodiesterase; Secreted; Secreted, signal peptide
UniProt: Q13822

Modified sites with a known effect (1):
- T210 phosphorylation: RPVYPTKtFPNLYTL | domain Phosphodiest | function: molecular association, regulation; protein conformation | note: ENPP2 follows the associative two-step in-line displacement mechanism | PMID 27268273
